Caption: The significance of endothelial cell-derived GABA for brain development. (A) Summary schema depicting a novel positive feedback GABA signaling pathway in telencephalic endothelial cells. Endothelial GABA activates GABAA receptors, triggering Ca2+ influx and endothelial cell proliferation. Endothelial GABAA receptor β3 subunit can regulate GABA expression. VGAT is the primary mechanism for GABA release from telencephalic endothelial cells. Endothelial GABA release is essential for both angiogenesis and GABAergic neuronal migration in the embryonic telencephalon. (B) Current concepts depict the source of GABA in the embryonic telencephalon as neuronal. (C) Our studies show that the GABA balance in the embryonic telencephalon is maintained by both endothelial cells and neurons. Neuronal GABA cannot compensate for the loss of endothelial GABA. Tipping the balance to cause partial or complete loss of endothelial GABA can result in a spectrum of neuropsychiatric diseases such as autism, epilepsy, schizophrenia, anxiety and depression.
Paper: Endothelial cell-derived GABA signaling modulates neuronal migration and postnatal behavior. Suyan Li, et al. Cell Res. 2018 Feb;28(2):221-248. PMC5799810, F9
Pathway figure: The significance of endothelial cell-derived GABA for brain development
